1-deoxy-D-xylulose 5-phosphate biosynthesis in Corynebacterium jeikeium (strain K411)

Class: Metabolic intermediate biosynthesis

Sub-pathway: 1-deoxy-D-xylulose 5-phosphate from D-glyceraldehyde 3-phosphate and pyruvate
Step 1 of 1: 1-deoxy-D-xylulose-5-phosphate synthase, gene dxs (jk1078), UniProt Q4JVB5, EC 2.2.1.7
  D-glyceraldehyde 3-phosphate + pyruvate + H(+) = 1-deoxy-D-xylulose 5-phosphate + CO2 [RHEA:12605]
  Cofactors: Mg(2+), thiamine diphosphate
  Function: Catalyzes the acyloin condensation reaction between C atoms 2 and 3 of pyruvate and glyceraldehyde 3-phosphate to yield 1-deoxy-D-xylulose-5-phosphate (DXP).
  Evidence for the pathway: by sequence model
